MNXR110630: R06905

Reaction: naphthyl-2-methyl-succinyl-CoA (MNXM1372050) = Naphthyl-2-methylene-succinyl-CoA (MNXM740064)
Not balanced or not checked.
Compounds:
- naphthyl-2-methyl-succinyl-CoA (MNXM1372050; chebi:34884), C36H48N7O19P3S, charge 0, SMILES CC(C)(COP(=O)(O)OP(=O)(O)OC[C@H]1O[C@@H](N2C=NC3=C2N=CN=C3N)[C@H](O)[C@@H]1OP(=O)(O)O)[C@@H](O)C(=O)NCCC(=O)NCCSC(=O)C(CC(=O)O)CC1=CC2=CC=CC=C2C=C1
- Naphthyl-2-methylene-succinyl-CoA (MNXM740064; keggC:C14117), C36H46N7O19P3S, charge 0, SMILES CC(C)(COP(=O)(O)OP(=O)(O)OC[C@H]1O[C@@H](N2C=NC3=C2N=CN=C3N)[C@H](O)[C@@H]1OP(=O)(O)O)[C@@H](O)C(=O)NCCC(=O)NCCSC(=O)/C(=C/C1=CC2=C(C=CC=C2)C=C1)CC(=O)O
EC numbers: 1.3.99.-

The same reaction in each source database:
- KEGG R06905: Naphthyl-2-methyl-succinyl-CoA <=> Naphthyl-2-methylene-succinyl-CoA + 2 H+
- ModelSEED rxn04714 (R06905): Naphthyl-2-methyl-succinyl-CoA = 2 H+ + Naphthyl-2-methylene-succinyl-CoA
- ModelSEED rxn33666 (rxn914_v): Naphthyl-2-methyl-succinyl-CoA = 2 H+ + Naphthyl-2-methylene-succinyl-CoA
